Organism: Homo sapiens

Steps (the source gives no order):

Reaction 1: Dissociation of Caspase-3 from DIABLO:XIAP:Caspase-3
The linker region preceding BIR2 of XIAP is responsible for the inhibition of caspase-3 and -7, which is further stabilized by interaction with the BIR2 domain itself (Scott et al. 2005). Binding of DIABLO (SMAC) to BIR2 domain of XIAP can destabillize the XIAP:CASP3 interaction promoting the liberation of active caspase-3 from its complex with XIAP (Kashkar et al. 2003). Furthermore, SMAC (DIABLO) interacted with the BIR3 and then BIR2 domains of XIAP sequentially, and such dynamic interaction cooperatively neutralized inhibition of caspase-3 by the linker region of XIAP (Gao Z et al. 2007).
Reaction: DIABLO:XIAP:Caspase-3 → DIABLO:XIAP + Caspase-3
Location: cytosol
Where:
  DIABLO:XIAP:Caspase-3 = complex of XIAP:CASP3, SMAC dimer
  XIAP:CASP3 = complex of Caspase-3, 2 XIAP
  Caspase-3 = complex of 2 Caspase-3 heterodimer
  Caspase-3 heterodimer = complex of CASP3(29-175), CASP3(176-277)
  SMAC dimer = complex of 2 DIABLO
  DIABLO:XIAP = complex of SMAC dimer, 2 XIAP
References, PMID: 17724022, 12874265, 15650747
Follows, from another pathway: SMAC binds XIAP:Caspase-3
Leads on, in another pathway, to: Caspase mediated cleavage of APC; Caspase-mediated cleavage of Etk; Caspase-mediated cleavage of GAS2; Caspase-mediated cleavage of MASK; Caspase-mediated cleavage of Acinus; Caspase-mediated cleavage of alpha adducin; Caspase 3-mediated cleavage of PKC delta; Caspase-mediated cleavage of farnesyltransferase/geranyl- geranyltransferase subunit alpha; Caspase-mediated cleavage of Desmoglein 2; Caspase mediated cleavage of HIP-55; Caspase-mediated cleavage of PKC theta; Caspase-mediated cleavage of vimentin at DSVD (85); Translocation of caspase-3 to the nucleus; Caspase mediated cleavage of alpha-II-Fodrin; Caspase mediated cleavage of beta-catenin; Caspase-mediated cleavage of Rock-1; Caspase-mediated cleavage of Desmoglein 3; Cleavage of PAK-2 at 212; Caspase-mediated cleavage of gelsolin; Caspase mediated cleavage of C-IAP1; Caspase-mediated cleavage of Desmoglein 1; Caspase-mediated cleavage of Tau

Reaction 2: Dissociation of Caspase-7 from DIABLO:XIAP:Caspase-7
The linker region preceding BIR2 of XIAP is responsible for the inhibition of caspase-3 and -7, which is further stabilized by interaction with the BIR2 domain itself (Scott et al. 2005). Binding of a dimeric SMAC (DIABLO) N-terminal peptide with the BIR2 domain of XIAP effectively antagonized inhibition of caspase-7 by XIAP (Wu G et al. 2000; Chai J et al. 2000). As DIABLO has a higher affinity for the BIR2 domain than caspase-7, DIABLO (SMAC) binding to XIAP results in the liberation of caspase-7 (Huang et al. 2001).
Reaction: SMAC:XIAP:Caspase-7 → DIABLO:XIAP + Caspase-7
Location: cytosol
Where:
  SMAC:XIAP:Caspase-7 = complex of SMAC dimer, XIAP:Caspase-7
  XIAP:Caspase-7 = complex of Caspase-7, 2 XIAP
  Caspase-7 = complex of 2 caspase-7 heterodimer
  caspase-7 heterodimer = complex of CASP7(24-198), CASP7(207-303)
References, PMID: 11257231, 11140638, 10972280, 15650747
Follows, from another pathway: SMAC binds XIAP:Caspase-7
Leads on, in another pathway, to: Caspase-mediated cleavage of GAS2; Caspase-mediated cleavage of vimentin at DSVD (85); Caspase-7 translocates to the nucleus; Caspase-mediated cleavage of FADK 1

Reaction 3: Dissociation of DIABLO:XIAP from the apoptosome complex
X linked inhibitor of apoptosis protein (XIAP) associates with the active caspase 9 (CASP9) within APAF1 apoptosome complex. Binding of DIABLO (SMAC) to XIAP promotes the release of caspase-9 from XIAP (Du et al. 2000). XIAP consists of three baculoviral IAP repeat (BIR) domains and a COOH terminal RING domain (Duckett CS et al. 1996). The BIR3 region binds to the amino terminus of the linker peptide on the small subunit of CASP9, which becomes exposed after proteolytic processing of procaspase 9 at Asp315 (Srinivasula SM et al. 2001). SMAC (DIABLO) competes with CASP9 for binding to BIR3 domain of XIAP promoting the release of XIAP from the CASP9:apoptosome complex (Du et al. 2000; Srinivasula SM et al. 2001).
Reaction: APAF1:CYCS:CASP9:XIAP:SMAC → DIABLO:XIAP + CYCSC:APAF1:CASP9
Location: cytosol
Where:
  APAF1:CYCS:CASP9:XIAP:SMAC = complex of DIABLO:XIAP, CYCSC:APAF1:CASP9
  CYCSC:APAF1:CASP9 = complex of 7 APAF1:CYCS, 2 Cleaved Caspase-9
  APAF1:CYCS = complex of CYCS, APAF1
  Cleaved Caspase-9 = complex of CASP9(331-416), CASP9 p35
References, PMID: 8654366, 10929711, 11242052
Follows, from another pathway: SMAC binds XIAP within apoptosome

Members (7): APAF1, CASP3, CASP7, CASP9, CYCS, DIABLO, XIAP

Name of the pathway: SMAC(DIABLO)-mediated dissociation of IAP:caspase complexes
Reactome R-HSA-111464

Part of: SMAC, XIAP-regulated apoptotic response

Second mitochondria derived activator of caspase/direct inhibitor of apoptosis binding protein with low pI (SMAC, also known as DIABLO) regulates XIAP function and potentiates caspase-3, -7 and -9 activity by disrupting the interaction of caspases with XIAP. Residues 56-59 of SMAC (DIABLO) are homologous to the amino-terminal motif that is used by caspase-9 (CASP9) to bind to the BIR3 domain of XIAP. SMAC (DIABLO) competes with CASP9 for binding to BIR3 domain of XIAP promoting the release of XIAP from the CASP9:apoptosome complex (Srinivasula SM et al. 2001; Salvesen et al. 2002). The binding of SMAC to the BIR2 and BIR3 regions of XIAP creates a steric hindrance that is essential for preventing binding of XIAP linker region with effector caspases CASP3 and CASP7 thus achieving neutralization of XIAP inhibition. The strong affinity for XIAP allows SMAC (DIABLO) to displace caspase-3, -7 from the XIAP:caspase complexes (Wu G et al. 2000; Chai J et al. 2001; Huang Y et al. 2003; Abhari BA & Davoodi J 2008).
References, PMID: 12042762, 11257230, 18619610, 14512414, 10972280, 11140638, 11242052